Enzyme class EC 3.5.5.-: Hydrolases > Acting on carbon-nitrogen bonds, other than peptide bonds > In nitriles

Members:

- EC 3.5.5.1: nitrilase. a nitrile + 2 H2O = a carboxylate + NH4(+)
- EC 3.5.5.2: ricinine nitrilase. ricinine + 2 H2O = 4-methoxy-1-methyl-2-oxo-1,2-dihydropyridine-3-carboxylate + NH4(+)
- EC 3.5.5.3: Transferred entry: 4.2.1.104 (cyanase)
- EC 3.5.5.4: cyanoalanine nitrilase. 3-cyano-L-alanine + 2 H2O = L-aspartate + NH4(+)
- EC 3.5.5.5: arylacetonitrilase. 4-chlorophenylacetonitrile + 2 H2O = 4-chlorophenylacetate + NH4(+)
- EC 3.5.5.6: bromoxynil nitrilase. 3,5-dibromo-4-hydroxybenzonitrile + 2 H2O = 3,5-dibromo-4-hydroxybenzoate + NH4(+)
- EC 3.5.5.7: aliphatic nitrilase. an aliphatic nitrile + 2 H2O = a carboxylate + NH4(+)
- EC 3.5.5.8: thiocyanate hydrolase. thiocyanate + H2O + 2 H(+) = carbonyl sulfide + NH4(+)
